Increase, Endothelial Dysfunction
Key event 2068, AOP-Wiki

Level of organisation: Tissue
Organ: endothelium
Component: process endothelial cell apoptotic process (GO:0072577), action increased
Upstream events: Increase, Oxidative Stress; Deposition of Energy; Altered Stress Response Signaling; Increased Pro-inflammatory mediators; Altered, Nitric Oxide Levels
Downstream events: Infiltration, Inflammatory cells; Occurrence, Abnormal Vascular Remodeling
Taxa (evidence): human (moderate), rat (moderate), mouse (moderate)
Life stages: All life stages (moderate)
Sex: Unspecific (moderate)

Part of:
- Activation of reactive oxygen species leading the atherosclerosis (AOP 462, as key event)
- Deposition of energy leads to abnormal vascular remodeling (AOP 470, as key event)

How it works:
The endothelium is the innermost lining of blood vessels consisting of a single layer of endothelial cells. As the layer separating blood and vessel walls, the endothelium controls the flow of molecules, fluid, and circulating blood cells between the two. However, the specific functions and even the structure of endothelial cells vary greatly depending on the organ (Ricard et al., 2021). Dysfunction to the vascular endothelium can age arteries and is the result of increased proliferation and apoptotic behaviour of cells including an increased response to endothelial constrictors. It is also represented by an imbalance between vasodilators and vasoconstrictors which are produced by the endothelium. The dysfunction can encompass vasospasm, thrombosis, penetration of immune cells (i.e macrophage) and an increase in cyclooxygenase. These processes can activate the endothelium and a prolonged state of activation is problematic and is referred to as endothelial dysfunction (Sitia et al., 2010; Deanfield et al., 2005; Konukoglu & Uzun, 2017; Korpela & Liu, 2014). Other factors leading to endothelial dysfunction are loss in endothelial function leading to cell senescence and a low proliferative capacity of endothelial progenitor cells.

How it is measured or detected:
Endothelial cell senescence
Assay | Reference | Description | OECD Approved Assay
Senescence-associated beta-galactosidase staining (SA-beta-gal) | (Farhat et al., 2008; González-Gualda et al., 2021; Hooten et al., 2017) | Can be used to measure senescence-associated β-galactosidase activity, a marker for senescent cells. | No
Bromodeoxyuridine (BrdU) detected with staining incorporation | (González-Gualda et al., 2021) | Reduced BrdU incorporation can indicate a lack of DNA synthesis. | No
Immunohistochemistry to detect senescence markers. | (González-Gualda et al., 2021) | Markers include Ki67 and Lamin B1. Reduced Ki67 can indicate reduced proliferation. Reduced Lamin B1 indicates impaired structural integrity of the nucleus. | No
Cell morphology and size measured with light microscopy or flow cytometry. | (González-Gualda et al., 2021) | Senescent cells exhibit an enlarged and flattened morphology. | No
Cell death:
See the increase, cell death KE for methods to measure endothelial cell death.
Impaired vasomotion
Assay | Reference | Description | OECD Approved Assay
Concentration-response curves to vasodilators/vasoconstrictors | (Deanfield et al., 2005; Verma et al., 2003) | Measurement of endothelial relaxation/contraction of blood vessels can give insight into endothelial dysfunction. This can be induced by endothelium-independent stimuli to stimulate vasodilation or vasoconstriction. A decreased stimuli response can be indicative of endothelial dysfunction. | No
Detection of contractile factors (eg. endothelin) using enzyme-linked immunosorbent assay (ELISA). | (Abdel-Sayed et al., 2003) | Endothelin is an endothelium-derived vasoconstrictor. | No
Endothelial barrier
Assay | Reference | Description | OECD Approved Assay
Permeability assays | (Kabacik & Raj, 2017) | Measurement of endothelial permeability using fluorescent dyes or stains to detect the various sized macromolecules that cross the barrier. | No
Electric Cell Substrate Impedance Sensing (ECIS) | (Young, 2012; Young & Smilenov, 2011) | Measurement of endothelial barrier changes and monolayer resistance using a range of frequencies. | No

Taxonomic applicability:
Taxonomic applicability: Endothelial dysfunction is applicable to vertebrates as only vertebrates have a true endothelial lining (Yano et al., 2007).
Life stage applicability: Although endothelial dysfunction may occur due to aging (Hererra et al., 2010), this key event can occur at any life stage (Chang et al., 2017; Lee et al., 2020).
Sex applicability: This key event is not sex specific (Hughson et al., 2018; Lee et al., 2020).
Evidence for perturbation by a stressor: Multiple studies show that endothelial dysfunction can be triggered by many types of stressors including ionizing radiation and altered gravity (Cheng et al., 2017; Soucy et al., 2011; Su et al., 2020; Yentrapalli et al., 2013).

References:
Abdel-Sayed, S. et al. (2003), “Measurement of plasma endothelin-1 in experimental hypertension and in healthy subjects”, American Journal of Hypertension, Vol. 16/7, Oxford University Press, Oxford, https://doi.org/10.1016/S0895-7061(03)00903-8
Chang, P. Y. et al. (2017), “MSC-derived cytokines repair radiation-induced intra-villi microvascular injury”, Oncotarget, Vol. 8/50, Impact Journals, Orchard Park, https://doi.org/10.18632/oncotarget.21236
Cheng, Y. P. et al. (2017), “Acid sphingomyelinase/ceramide regulates carotid intima-media thickness in simulated weightless rats”, Pflugers Archiv European Journal of Physiology, Vol. 469, Springer, New York, https://doi.org/10.1007/s00424-017-1969-z
Deanfield, J. et al. (2005), “Endothelial function and dysfunction”, Journal of hypertension, Vol. 23/1, Lippincott Williams & Wilkins, Philadelphia, https://doi.org/10.1097/00004872-200501000-00004
Farhat, N. et al. (2008), “Stress-induced senescence predominates in endothelial cells isolated from atherosclerotic chronic smokers”, Canadian Journal of Physiology and Pharmacology, Vol. 86/11, Canadian Science Publishing, Ottawa, https://doi.org/10.1139/Y08-082
González-Gualda, E. et al. (2021), “A guide to assessing cellular senescence in vitro and in vivo”, The FEBS Journal, Vol. 288, FEBS press, https://doi.org/10.1111/febs.15570
Herrera, M. D. et al. (2010), “Endothelial dysfunction and aging: An update”, Ageing Research Reviews, Vol 9/2, Elsevier, Amsterdam, https://doi.org/10.1016/j.arr.2009.07.002
Hooten, N. N. and M. K. Evans (2017), “Techniques to Induce and Quantify Cellular Senescence”, Journal of Visualized Experiments: JoVE, Vol. 123, MyJove Corporation, Cambridge, https://doi.org/10.3791/55533
Hughson, R. L., A. Helm and M. Durante (2018), “Heart in space: effect of the extraterrestrial environment on the cardiovascular system”, Nature Reviews Cardiology, Vol. 15/3, Nature Portfolio, London, https://doi.org/10.1038/nrcardio.2017.157
Kabacik, S. and K. Raj (2017), “Ionising radiation increases permeability of endothelium through ADAM10-mediated cleavage of VE-cadherin. Oncotarget, Vol. 8/47, Impact Journals, New York, https://doi.org/10.18632/oncotarget.18282
Konukoglu, D., and H. Uzun (2017), “Endothelial Dysfunction and Hypertension”, in Hypertension: from basic research to clinical practice, Springer, London, https://doi.org/10.1007/5584_2016_90
Korpela, E., and S. K. Liu (2014), “Endothelial perturbations and therapeutic strategies in normal tissue radiation damage”, Radiation Oncology, Vol. 9, BioMed Central, London, https://doi.org/10.1186/s13014-014-0266-7
Lee, S. et al. (2020), “Arterial structure and function during and after long-duration spaceflight”, Journal of Applied Physiology, Vol. 129/1, American Physiological Society, Rockville, https://doi.org/10.1152/japplphysiol.00550.2019
Ricard, N. et al. (2021), “The quiescent endothelium: signalling pathways regulating organ-specific endothelial normalcy”, Nature reviews cardiology, Vol. 18/8, Springer Nature, https://doi.org/10.1038/s41569-021-00517-4
Sitia, S. et al. (2010), “From endothelial dysfunction to atherosclerosis”, Autoimmunity Reviews, Vol. 9/12, Elsevier, Amsterdam, https://doi.org/10.1016/j.autrev.2010.07.016.
Soucy, K. G. et al. (2011), “HZE 56Fe-ion irradiation induces endothelial dysfunction in rat aorta: Role of xanthine oxidase”, Radiation Research, Vol. 176/4, Radiation Research Society, Bozeman, https://doi.org/10.1667/RR2598.1
Su, Y. T. et al. (2020), “Acid sphingomyelinase/ceramide mediates structural remodeling of cerebral artery and small mesenteric artery in simulated weightless rats”, Life Sciences, Vol. 243, Elsevier, Amsterdam, https://doi.org/10.1016/j.lfs.2019.117253
Verma, S., M. R. Buchanan and T. J. Anderson (2003), “Endothelial function testing as a biomarker of vascular disease”, Circulation, Vol. 108/17, Lippincott Williams & Wilkins, Philadelphia, https://doi.org/10.1161/01.CIR.0000089191.72957.ED
Yano, K. et al. (2007), “Phenotypic heterogeneity is an evolutionarily conserved feature of the endothelium”, Blood, Vol. 109/2, American Society of Hematology, Washington, D.C., https://doi.org/10.1182/blood-2006-05-026401
Yentrapalli, R. et al. (2013), “The PI3K/Akt/mTOR pathway is implicated in the premature senescence of primary human endothelial cells exposed to chronic radiation”, PloS one, Vol. 8/8, PLOS, San Francisco, https://doi.org/10.1371/journal.pone.0070024
Young, E. F. (2012), “Transient impedance changes in venous endothelial monolayers as a biological radiation dosimetry response”, Journal of Electrical Bioimpedance, Vol. 3/1, Sciendo, Warsaw, https://doi.org/10.1667/rr2665.1
Young, E. F. and L. B. Smilenov (2011), “Impedance-based surveillance of transient permeability changes in coronary endothelial monolayers after exposure to ionizing radiation”, Radiation research, Vol. 176/4, BioOne, Washington, https://doi.org/10.1667/rr2665.1